palmitoleate biosynthesis IV (fungi and animals) (MetaCyc pathway; reactions matched in BKMS-react)

- stearoyl-CoA 9-desaturase (EC 1.14.19.1) [Homo sapiens SCD5, SCD; Mus musculus Scd1, Scd2, Scd4; Saccharomyces cerevisiae S288C OLE1]: palmitoyl-CoA + ferrocytochrome b5 + O2 + 2 H+ = palmitoleoyl-CoA + ferricytochrome b5 + 2 H2O
   note: natural substrates, protein
   ids: MetaCyc RXN-10664; BRENDA BS394945
- palmitoyl-CoA hydrolase (EC 3.1.2.2) [Homo sapiens ACOT11, ACOT13, ACOT1, ACOT2, ACOT4, ACOT8, ACOT9, BAAT, ACOT7, MBLAC2, PLA2G6, PPT1; Mus musculus Acot11, Acot13, Acot1, Acot2, Acot3, Acot5, Acot8, Acot9, Baat, Acot7, Mblac2, Pla2g6; Saccharomyces cerevisiae S288C TES1; Escherichia coli K-12 tesA; Arabidopsis thaliana ACH2]; acyl-CoA hydrolase (EC 3.1.2.20) [Saccharomyces cerevisiae S288C ATF1; Escherichia coli K-12 tesB, yigI; Arabidopsis thaliana CNTE1, ACH2]: palmitoleoyl-CoA + H2O = CoA + palmitoleoate
   note: natural substrates
   ids: MetaCyc RXN-10662; SABIO-RK 6578; BRENDA BS360754
Gene names in square brackets are Swiss-Prot proteins with that EC number.